3'-phosphoadenylyl-sulfate:desulfoglucosinolate sulfotransferase
KEGG reaction R08688

## Equation
desulfo-Glucosinolate + 3'-Phosphoadenylyl sulfate <=> Glucosinolate + Adenosine 3',5'-bisphosphate

## Compounds
3'-Phosphoadenylyl sulfate (C00053, C10H15N5O13P2S)
Adenosine 3',5'-bisphosphate (C00054, C10H15N5O10P2)
desulfo-Glucosinolate (C17259, C7H12NO6SR)
Glucosinolate (C17260, C7H12NO9S2R)

## Enzymes
aliphatic desulfoglucosinolate sulfotransferase (EC 2.8.2.38)

## Comment
Reaction class
RC00007  C00053_C00054
RC00883  C17259_C17260
